Complex: Methionine adenosyltransferase alpha1 beta-v1
Species: Homo sapiens
Database: CORUM
Synonyms: MAT1A-MAT2Bv1 complex
Functions: methionine adenosyltransferase activity; S-adenosylmethionine biosynthetic process; methionine adenosyltransferase complex
Cell line: in vitro
Purification: molecular sieving; x-ray crystallography
Reference: PMID 25075345

Subunits (2):
- MAT1A (methionine adenosyltransferase 1A): S-adenosylmethionine synthase isoform type-1; 4 copies
- MAT2B (methionine adenosyltransferase 2 non-catalytic beta subunit): Methionine adenosyltransferase 2 subunit beta
